Reaction: H(+) (MNXM1) + Diphthamide (MNXM736861) + NAD(+) (MNXM8) = nicotinamide (MNXM216) + Peptide N-(ADP-D-ribosyl)diphthamide (MNXM737376)
Mass and charge balanced.
Compounds:
- H(+) (MNXM1; mnx:PROTON), H, charge 1, SMILES [H+]
- Diphthamide (MNXM736861; seedM:cpd11953), C14H23N6O3*2, charge 1, SMILES [*]NC(=O)[C@H](CC1=CNC(CC[C@@H](C(N)=O)[N+](C)(C)C)=N1)NC([*])=O
- NAD(+) (MNXM8; chebi:57540), C21H26N7O14P2, charge -1, SMILES NC(=O)C1=CC=C[N+]([C@@H]2O[C@H](COP(=O)([O-])OP(=O)([O-])OC[C@H]3O[C@@H](N4C=NC5=C4N=CN=C5N)[C@H](O)[C@@H]3O)[C@@H](O)[C@H]2O)=C1
- nicotinamide (MNXM216; chebi:17154), C6H6N2O, charge 0, SMILES NC(=O)C1=CC=CN=C1
- Peptide N-(ADP-D-ribosyl)diphthamide (MNXM737376; keggC:C04339), C29H44N11O16P2*2, charge 1, SMILES [*]NC(=O)[C@H](CC1=CN([C@H]2O[C@H](COP(=O)(O)OP(=O)(O)OC[C@H]3O[C@@H](N4C=NC5=C(N)N=CN=C54)[C@H](O)[C@@H]3O)[C@@H](O)[C@H]2O)C(CC[C@@H](C(N)=O)[N+](C)(C)C)=N1)NC([*])=O

The same reaction in each source database:
- ModelSEED: NAD + Diphthamide = H+ + Nicotinamide + EF-2 N-(ADP-D-ribosyl)diphthamide

Names: NAD+:peptide-diphthamide N-(ADP-D-ribosyl)transferase; R04074; NAD(+)--diphthamide ADP-ribosyltransferase
EC numbers: 2.4.2.36 (NAD(+)--diphthamide ADP-ribosyltransferase)
Source identifiers: ModelSEED rxn06577
MetaNetX MNXR148543
